7,8-dihydroneopterin triphosphate biosynthesis in Clostridium kluyveri (strain ATCC 8527 / DSM 555 / NBRC 12016 / NCIMB 10680 / K1)

Class: Cofactor biosynthesis

Sub-pathway: 7,8-dihydroneopterin triphosphate from GTP
Step 1 of 1: GTP cyclohydrolase 1, gene folE (CKL_0958), UniProt A5N6S3, EC 3.5.4.16
  GTP + H2O = 7,8-dihydroneopterin 3'-triphosphate + formate + H(+) [RHEA:17473]
  Evidence for the pathway: by sequence model
